Thioredoxin reductase 1 (TRR1, YDR353W, UniProt P29509)

Organism: Saccharomyces cerevisiae S288C
EC: 1.8.1.9
Location: Cytoplasm
General function: Involved in oxidoreductase activity
Specific function: Acts on thioredoxins 1 and 2

Reactions
NADPH + hydron + Methylselenic acid => methylselenol + NADP + water
thioredoxin disulfide + NADPH + hydron => NADP + thioredoxin dithiol

Pathways
Pyrimidine metabolism (PW002469); Selenocompound metabolism (PW002472); Pyrimidine metabolism (ec00240); Selenocompound metabolism (ec00450)

Metabolites
NADPH; NADP; hydron; water; methylselenol; Methylselenic acid

Gene Ontology
Component: cell part; intracellular part; cytoplasm
Function: thioredoxin-disulfide reductase activity; catalytic activity; binding; nucleoside binding; purine nucleoside binding; adenyl nucleotide binding; FAD or FADH2 binding; oxidoreductase activity; antioxidant activity
Process: removal of superoxide radicals; metabolic process; cellular metabolic process; oxidation reduction; oxygen and reactive oxygen species metabolic process; superoxide metabolic process

References
PMID 7961686, PMID 9169867, PMID 17322287, PMID 2428012, PMID 14562106, PMID 18407956